RHEA:35703: 1'-hydroxyversicolorone + NADPH + O2 + H(+) = (2S,3S)-versiconal hemiacetal acetate + NADP(+) + H2O

Left side:
- 1'-hydroxyversicolorone [hydroxyversicolorone(1−)]: CHEBI:77907; formula C20H15O8, charge -1; SMILES CC(=O)CC[C@H]1c2c(cc3c(c2O)C(=O)c2c(O)cc([O-])cc2C3=O)O[C@@H]1O
- NADPH [NADPH(4−)]: CHEBI:57783; formula C21H26N7O17P3, charge -4; SMILES NC(=O)C1=CN([C@@H]2O[C@H](COP(=O)([O-])OP(=O)([O-])OC[C@H]3O[C@@H](n4cnc5c(N)ncnc54)[C@H](OP(=O)([O-])[O-])[C@@H]3O)[C@@H](O)[C@H]2O)C=CC1
- O2 [dioxygen]: CHEBI:15379; formula O2, charge 0; SMILES O=O
- H(+) [hydron]: CHEBI:15378; formula H, charge 1; SMILES [H+]
Right side:
- (2S,3S)-versiconal hemiacetal acetate [(2S,3S)-versiconal hemiacetal acetate(1−)]: CHEBI:77975; formula C20H15O9, charge -1; SMILES CC(=O)OCC[C@H]1c2c(cc3c(c2O)C(=O)c2c(O)cc([O-])cc2C3=O)O[C@@H]1O
- NADP(+) [NADP(3−)]: CHEBI:58349; formula C21H25N7O17P3, charge -3; SMILES NC(=O)c1ccc[n+]([C@@H]2O[C@H](COP(=O)([O-])OP(=O)([O-])OC[C@H]3O[C@@H](n4cnc5c(N)ncnc54)[C@H](OP(=O)([O-])[O-])[C@@H]3O)[C@@H](O)[C@H]2O)c1
- H2O [water]: CHEBI:15377; formula H2O, charge 0; SMILES O
Reaction SMILES (left to right): CC(=O)CC[C@H]1C2=C(O)/C3=C(/C=C/2O[C@@H]1O)C(=O)C1=C(C3=O)C(O)=CC([O-])=C1.NC(=O)C1=CN([C@@H]2O[C@H](COP(=O)([O-])OP(=O)([O-])OC[C@H]3O[C@@H](N4C=NC5=C4N=CN=C5N)[C@H](OP(=O)([O-])[O-])[C@@H]3O)[C@@H](O)[C@H]2O)C=CC1.O=O.[H+]>>CC(=O)OCC[C@H]1C2=C(O)/C3=C(/C=C/2O[C@@H]1O)C(=O)C1=C(C3=O)C(O)=CC([O-])=C1.NC(=O)C1=CC=C[N+]([C@@H]2O[C@H](COP(=O)([O-])OP(=O)([O-])OC[C@H]3O[C@@H](N4C=NC5=C4N=CN=C5N)[C@H](OP(=O)([O-])[O-])[C@@H]3O)[C@@H](O)[C@H]2O)=C1.[H]O[H]
Status: approved, chemically balanced.
Cross-references: MetaCyc RXN-9487

Literature: PMID:15933021
